B2m (MGI:MGI:88127)
GO-CAM causal activity model. Organism: Mus musculus.

Annotated activities:
- B2m acts causally upstream of or within cellular response to iron(III) ion [PMID 9531620]
- B2m acts causally upstream of or within protein refolding (input Mill2) [PMID 16920948]
- B2m acts causally upstream of or within T cell differentiation in thymus [PMID 18776904]
- B2m acts causally upstream of or within cellular defense response [PMID 2685607]
- B2m acts causally upstream of or within protein refolding (input Mill1) [PMID 16920948]
- B2m acts causally upstream of or within response to molecule of bacterial origin [PMID 16299293]
- B2m acts causally upstream of or within antigen processing and presentation of exogenous protein antigen via MHC class Ib, TAP-dependent [PMID 16299293]
- B2m acts causally upstream of or within multicellular organismal-level iron ion homeostasis [PMID 11113132]
- B2m acts causally upstream of or within regulation of erythrocyte differentiation [PMID 9531620]
- B2m acts causally upstream of or within positive regulation of T cell mediated cytotoxicity [PMID 16299293]
- B2m acts causally upstream of or within negative regulation of neuron projection development [PMID 20018625]
- B2m acts causally upstream of or within iron ion transport [PMID 9531620]
- B2m has protein binding; input H2-D1 [PMID 14735325]
- B2m has protein binding; input Mill1 [PMID 16920948]
- B2m has protein binding; input Mill2 [PMID 16920948]
Other statements:
- B2m (located in external side of plasma membrane (part of T cell)) [PMID 1538753]